Organism: Mus musculus

Receptors in cell-cell communication lists:
1. Cd44 (CD44 antigen): listed by CellChatDB v2, LIANA mouse consensus; COLLAGEN signalling; ecm-receptor; KEGG: mmu04512
2. Gp6 (Platelet glycoprotein VI): listed by CellChatDB v2, LIANA mouse consensus; COLLAGEN signalling; ecm-receptor; KEGG: mmu04512
3. Itga1 (Integrin alpha-1): listed by Cain 2020, Skelly 2018
4. Itga1+Itgb1: listed by CellChatDB v2, LIANA mouse consensus; COLLAGEN signalling; ecm-receptor; KEGG: mmu04512
5. Itga10+Itgb1: listed by CellChatDB v2, LIANA mouse consensus; COLLAGEN signalling; ecm-receptor; KEGG: mmu04512
6. Itga11+Itgb1: listed by CellChatDB v2, LIANA mouse consensus; COLLAGEN signalling; ecm-receptor; KEGG: mmu04512
7. Itga2 (Integrin alpha-2): listed by Cain 2020, Skelly 2018
8. Itga2+Itgb1: listed by CellChatDB v2, LIANA mouse consensus; COLLAGEN signalling; ecm-receptor; KEGG: mmu04512
9. Itga3+Itgb1: listed by CellChatDB v2, LIANA mouse consensus; COLLAGEN signalling; ecm-receptor; KEGG: mmu04512
10. Itga9+Itgb1: listed by CellChatDB v2, LIANA mouse consensus; COLLAGEN signalling; ecm-receptor; KEGG: mmu04512
11. Itgav+Itgb8: listed by CellChatDB v2, LIANA mouse consensus; COLLAGEN signalling; ecm-receptor; KEGG: mmu04512
12. Itgb1 (Integrin beta-1): listed by Cain 2020, Skelly 2018
13. Sdc1 (Syndecan-1): listed by CellChatDB v2, LIANA mouse consensus; COLLAGEN signalling; ecm-receptor; KEGG: mmu04512
14. Sdc4 (Syndecan-4): listed by CellChatDB v2; COLLAGEN signalling; ecm-receptor; KEGG: mmu04512

Ligand: Col6a3